L-homocysteine biosynthesis in Arabidopsis thaliana (Mouse-ear cress)

Class: Amino-acid biosynthesis

Sub-pathway: L-homocysteine from S-adenosyl-L-homocysteine
Step 1 of 1: Adenosylhomocysteinase 1, gene SAHH1 (At4g13940), UniProt O23255, EC 3.13.2.1
  S-adenosyl-L-homocysteine + H2O = L-homocysteine + adenosine [RHEA:21708] PMID:15659630
  Cofactors: NAD(+)
  Evidence for the pathway: experimental (PMID:15659630)
Step 1 of 1: Adenosylhomocysteinase 2, gene SAHH2 (At3g23810), UniProt Q9LK36, EC 3.13.2.1
  S-adenosyl-L-homocysteine + H2O = L-homocysteine + adenosine [RHEA:21708]
  Cofactors: NAD(+)
  Function: Adenosylhomocysteine is a competitive inhibitor of S-adenosyl-L-methionine-dependent methyl transferase reactions; therefore adenosylhomocysteinase may play a key role in the control of methylations via regulation of the intracellular concentration of adenosylhomocysteine.
